Thermodynamics of the reactions of glutamate N-acetyltransferase (EC 2.3.1.35), NIST TECRDB

N-2-acetyl-L-ornithine(aq) + L-glutamate(aq) = L-ornithine(aq) + N-acetyl-L-glutamate(aq)
  Staub M.; Denes G.; Biochim. Biophys. Acta; 128 82 (1966). Method: spectrophotometry, chromatography, and radioactivity. Buffer: Tris (0.1 mol dm-3) + HCl.
  - K' 0.47, T 310.15 K, pH 7.5, rating B